1,2-oleoylphosphatidylcholine
Mus musculus, Comparative Toxicogenomics Database, MeSH C017251

Effects on cell and tissue processes:
- 1,2-oleoylphosphatidylcholine results in increased DNA transport, in Skin, Cell Line, Tumor (PMID 21171618)
- [aristolochic acid I affects lipid metabolic process] which results in decreased abundance of 1,2-oleoylphosphatidylcholine, in Serum (PMID 39098565)
